glutamine-fructose-6-phosphate transaminase (isomerizing) (EC 2.6.1.16): catalytic mechanism

Glucosamine-fructose-6-phosphate aminotransferase (isomerizing) also known as Glucosamine-6-phosphate synthase (GlmS), catalyses the first reaction in hexamine biosynthesis. It belongs to an F-type group of glutamine-dependent amidotransferase family of enzymes, which utilise the glutamine amide nitrogen in the biosynthesis of phosphoribosylamine, glutamate or asparagine. The hexosamine biosynthetic pathway starts from D fructose-6-phosphate (Fru6P)2 which is produced from glucose via the glycolysis pathway. The Fru6P is converted into D -glucosamine-6-phosphate (GlcN6P) by the rate-limiting enzyme glucosamine-6-phosphate synthase (GlcN6P synthase). This is the sole biosynthetic route to GlcN6P known to date. The reaction is practically irreversible and the reaction takes place over two structural domains, an N-terminal glutaminase domain, which hydrolyses glutamine to glutamate and ammonia (residues 1-240), and a C-terminal isomerase domain (residues 241-608), which catalyses the ketose-aldose isomerisation and utilises the nitrogen for synthesis of GlcN-6P. The isomerase domain is responsible for two activities of GlmS, the conversion of Fru-6P into GlcN-6P in the presence of glutamine (the synthase activity), and the isomerisation of Fru-6P into Glc-6P (the phosphoglucose isomerase - like activity) in the absence of glutamine. The product of the reaction with fructose 6-phosphate, glucosamine 6-phosphate, undergoes transformation leading towards formation of uridine diphospho-N-acetylglucosamine - which is a precursor to all amino sugar-containing macromolecules. Much interest has been shown in this enzyme that is believed to have important implications in antibacterial/antifungal therapy and diabetes treatment.
Reference protein: Glutamine--fructose-6-phosphate aminotransferase [isomerizing], glmS (P17169) of Escherichia coli (strain K12)
Reaction: D-fructofuranose 6-phosphate(2-) (CHEBI:61527) + L-glutamine zwitterion (CHEBI:58359) => L-glutamate(1-) (CHEBI:29985) + 2-ammonio-2-deoxy-D-glucopyranose 6-phosphate(1-) (CHEBI:58725)

Mechanism proposal 1 (rating 3 of 3): In the GAT domain deprotonated Cys1 attacks the amide carbonyl of L-glutamine forming a tetrahedral intermediate. Gly99 and Asn98 stabilise negative charge by formation of an oxyanion hole via hydrogen bonding. Subsequent collapse leads to release of ammonia, which is then transferred to the isomerase domain via a channel. In the GAT domain a deprotonated water molecule then attacks the carbonyl group to form a second tetrahedral intermediate with collapse leading to release of Cys1. Note during the reaction in GAT domain the base that deprotonates water is the N-terminus of Cys1. In the isomerase domain His504 deprotonates the hydroxyl group of C2, which leads to ring opening of Fru6P. Then Lys603 forms an imine linkage with Fru6P via nucleophilic attack. Ammonia formed in the GAT domain then attacks this linkage leading to nucleophilic substituion. Glu488 deprotonates C1 with concommitant double bond rearrangement that deprotonates Lys485. Lys485 then deprotonates C1-OH with concommitant double bond rearrangement and deprotonation of Glu488. Finally His504 deprotonates C5 hydroxyl,the resulting oxyanion initiates a nucleophilic attack on the C1 carbonyl carbon in an addition reaction with concomitant deprotonation of His504B leading to formation of the GlcN6P product.
Step 1. The N-terminus of Cys1 deprotonates water, which then deprotonates the thiol group of Cys1, initiating a nucleophilic attack on the amide carbon in an addition reaction.
Step 2. The oxyanion initiates an elimination that cleaves ammonia from the bound L-glutamine substrate. Ammonia deprotonates water, which deprotonates the N-terminus of Cys1.
Step 3. The N-terminus of Cys1 deprotonates water, which initiates a nucleophilic attack on the carbonyl carbon of the covalently bound intermediate in an addition reaction.
Step 4. The oxyanion initiates an elimination that cleaves the C-S bond, the thiolate of Cys1 deprotonates water, which deprotonates the N-terminus of Cys1
Step 5. His504B deprotonates the hydroxyl group of C2 carbon in a decyclisation step.
Step 6. The formed oxyanion deprotonates His504B
Step 7. The C2 carbonyl oxygen deprotonates Lys603, initiating a nucleophilic attack of the Lys603 at C2 in an addition reaction.
Step 8. Lys603 initiates an elimination of water with concomitant deprotonation of itself.
Step 9. Ammonia initiates a nucleophilic attack on the C2 bound to Lys603 in an addition reaction with concomitant deprotonation of the ammonia by Lys603
Step 10. The newly bound amine eliminates Lys603 with concomitant deprotonation of itself by Lys603.
Step 11. Glu488 deprotonates the C1 with concomitant double bond rearrangement that deprotonates Lys485.
Step 12. Lys485 deprotonates the C1-OH with concomitant double bond rearrangement and deprotonation of Glu488 by the C2 carbon.
Step 13. His504AA deprotonates the O5 hydroxyl.
Step 14. The oxyanion initiates a nucleophilic attack on the C1 carbonyl carbon in an addition reaction with concomitant deprotonation of His504AA.
Chemical components: intramolecular nucleophilic addition, cyclisation, unimolecular elimination by the conjugate base, assisted tautomerisation (not keto-enol), intermediate collapse, assisted keto-enol tautomerisation, decyclisation, schiff base formed, intermediate terminated, dehydration, deamination, bimolecular elimination, intermediate formation, proton transfer, intramolecular elimination, bimolecular nucleophilic addition, enzyme-substrate complex formation, overall product formed, proton relay, enzyme-substrate complex cleavage, overall reactant used, native state of enzyme regenerated
References: Structural comparison of Ntn-hydrolases (PMID:11206054); The mechanism of sugar phosphate isomerization by glucosamine 6-phosphate synthase (PMID:10091662); Channeling of ammonia in glucosamine-6-phosphate synthase (PMID:11700065); Substrate binding is required for assembly of the active conformation of the catalytic site in Ntn amidotransferases: evidence from the 1.8 å crystal structure of the glutaminase domain of glucosamine 6-phosphate synthase (PMID:8805567); doi:10.1039/b103713g; doi:10.1074/jbc.275.1.135; Involvement of the C terminus in intramolecular nitrogen channeling in glucosamine 6-phosphate synthase: evidence from a 1.6 A crystal structure of the isomerase domain. (PMID:9739095); Glutamine Binding Opens the Ammonia Channel and Activates Glucosamine-6P Synthase (PMID:16339762); Molecular docking based screening of G6PS with 1, 5 Benzothiazepine derivates for a potential inhibitor (PMID:26770025); Domain motions of glucosamine-6P synthase: Comparison of the anisotropic displacements in the crystals and the catalytic hinge-bending rotation (PMID:17322533); Dynamics of glucosamine-6-phosphate synthase catalysis (PMID:20709015); Ordering of C-terminal Loop and Glutaminase Domains of Glucosamine-6-Phosphate Synthase Promotes Sugar Ring Opening and Formation of the Ammonia Channel (PMID:18295797); Inactivation of Glucosamine-6-Phosphate Synthase by N3-Oxoacyl Derivatives of L-2,3-Diaminopropanoic Acid (PMID:22125025); Collective motions in Glucosamine-6-phosphate Synthase: Influence of Ligand Binding and role in Ammonia Channelling and Opening of the Fructose-6-Phosphate Binding Site (PMID:18976669); Highlights of glucosamine-6P synthase catalysis (PMID:18279655); Glucosamine-6-phosphate synthase—the multi-facets enzyme (PMID:12044898); Crystallization and Preliminary X-ray Analysis of the Two Domains of Glucosamine-6-phosphate Synthase from Escherichia coli (PMID:7932726)

Catalytic residues:
- Trp75 (Trp74 in PDB 1jxa chain A, CATH 3.60.20.10), main-N: electrostatic stabiliser, hydrogen bond donor
- Glu482 (Glu481 in PDB 1jxa chain A, CATH 3.40.50.10490): electrostatic stabiliser, hydrogen bond acceptor
- Cys2 (Cys1 in PDB 1jxa chain A, CATH 3.60.20.10): covalently attached, nucleofuge, nucleophile, proton acceptor, proton donor
- Gly100 (Gly99 in PDB 1jxa chain A, CATH 3.60.20.10), main-N: electrostatic stabiliser, hydrogen bond donor
- Arg27 (Arg26 in PDB 1jxa chain A, CATH 3.60.20.10), main-C: activator, electrostatic stabiliser, hydrogen bond acceptor
- Cys2 (Cys1 in PDB 1jxa chain A, CATH 3.60.20.10), N-term: hydrogen bond acceptor, hydrogen bond donor, proton acceptor, proton donor
- Glu489 (Glu488 in PDB 1jxa chain A, CATH 3.40.50.10490): hydrogen bond acceptor, hydrogen bond donor, proton acceptor, proton donor
- Lys604 (Lys603 in PDB 1jxa chain A, CATH 3.40.50.10490): covalently attached, electron pair acceptor, electron pair donor, hydrogen bond donor, nucleofuge, nucleophile, proton acceptor, proton donor
- Lys486 (Lys485 in PDB 1jxa chain A, CATH 3.40.50.10490): electrostatic stabiliser, hydrogen bond acceptor, hydrogen bond donor, proton acceptor, proton donor
- Asn99 (Asn98 in PDB 1jxa chain A, CATH 3.60.20.10): electrostatic stabiliser, hydrogen bond donor
- His505 (His504 in PDB 1jxa chain A, CATH 3.40.50.10490): hydrogen bond acceptor, hydrogen bond donor, proton acceptor, proton donor
